beta-Alanine metabolism in Pseudomonas aeruginosa PAO1
Subsystem of Published model iMO1056, a genome-scale metabolic model of Pseudomonas aeruginosa PAO1. It holds 1 reaction.
The model file names no subsystems; reactions are grouped by the subsystem or pathway that their identifiers have in BiGG, VMH, KEGG or MetaCyc, so a group may be only a fragment of its pathway.

reaction | equation | compartment | EC | gene rule | PMID
1,3-diaminopropane oxidase | 1,3-Diaminopropane + H2O + O2 => 3-aminopropanaldehyde + Hydrogen peroxide + H+ + Ammonium | cytosol | - | - | -